NAT2 (Homo sapiens): relations recorded in PathBank
The pairs below are inferred automatically from reactions and complexes. Any citations are for those, not for the pair itself.

NAT2 catalyses a step that follows the step catalysed by ACLY [PMID 1371749, 9024171, 19842618, 22102020, 22718913, 23932781 and 4 more]; MLYCD [PMID 10455107].
NAT2 catalyses a step that precedes the step catalysed by ACLY [PMID 1371749, 9024171, 19842618, 22102020, 22718913, 23932781 and 4 more]; ACSL1 [PMID 9024171, 10548543, 17379924, 17681178, 19842618]; ALDH6A1 [PMID 1527093, 10947204]; CPT2 [PMID 1528846]; HIBCH.